MNXR111778: dimethylallyl diphosphate:ferredoxin oxidoreductase

Reaction: dimethylallyl diphosphate (MNXM132) + 2 an oxidized ferredoxin [iron-sulfur] cluster (MNXM178) + H2O (WATER) = (2E)-4-hydroxy-3-methylbut-2-enyl diphosphate (MNXM1370498) + 2 a reduced ferredoxin [iron-sulfur] cluster (MNXM169) + 2 H(+) (MNXM1)
Mass and charge balanced.
EC numbers: 1.17.7.4 (4-hydroxy-3-methylbut-2-enyl diphosphate reductase)

The same reaction in each source database:
- KEGG R08210 (dimethylallyl diphosphate:ferredoxin oxidoreductase): Dimethylallyl diphosphate + 2 Oxidized ferredoxin + H2O <=> 1-Hydroxy-2-methyl-2-butenyl 4-diphosphate + 2 Reduced ferredoxin + 2 H+
- MetaCyc RXN0-884: prenyl diphosphate + 2 an oxidized ferredoxin [iron-sulfur] cluster + H2O <= (E)-4-hydroxy-3-methylbut-2-en-1-yl diphosphate + 2 a reduced ferredoxin [iron-sulfur] cluster + 2 H+
